3-bromo-4-hydroxybenzoate (cpd35311) in ModelSEED biochemistry

formula C7H4BrO3, charge -1, mass 216.011; SMILES O=C([O-])c1ccc(O)c(Br)c1; InChIKey XMEQDAIDOBVHEK-UHFFFAOYSA-M

MetaCyc CPD-20550; ChEBI 140203

Formed in:
- NADPH + O2 + 2 H+ + 4-Hydroxybenzoate + HBr => 2 H2O + NADP + 3-bromo-4-hydroxybenzoate (rxn47165)
Consumed in:
- NADPH + O2 + 3 H+ + HBr + 3-bromo-4-hydroxybenzoate => 2 H2O + NADP + CO2 + 2,4-Dibromophenol (rxn40969)